A lipid-related gene of Arabidopsis thaliana (LIPID MAPS Proteome Database).

GO function: galactosyltransferase activity (IDA); sialyltransferase activity (IEA)
GO process: protein glycosylation (IEA)
GO component: integral component of Golgi membrane (IEA)
Domains: Glycosyl transferase, family 29; Sialyltransferase

Together, these records describe AT1G08280, putative sialyltransferase (Arabidopsis thaliana).